Organism: Bombyx mori (Silk moth)

Member: Ubiquinone biosynthesis protein COQ4 homolog, mitochondrial, UniProt Q1HPV1, EC 4.1.1.130
  a 4-hydroxy-3-methoxy-5-(all-trans-polyprenyl)benzoate + H(+) = a 2-methoxy-6-(all-trans-polyprenyl)phenol + CO2 [RHEA:81179]
  Cofactors: Zn(2+)
  Location: Mitochondrion inner membrane; Peripheral membrane protein; Matrix side
  Function: Lyase that catalyzes the C1-decarboxylation of 4-hydroxy-3-methoxy-5-(all-trans-polyprenyl)benzoic acid into 2-methoxy-6-(all-trans-polyprenyl)phenol during ubiquinone biosynthesis.
  Evidence for the pathway: by sequence model

Pathway: ubiquinone biosynthesis (cofactor biosynthesis) in Bombyx mori (Silk moth).
